Mitotane
Oncorhynchus mykiss, Comparative Toxicogenomics Database, MeSH D008939

Interactions in context:
- Mitotane binds to and results in increased activity of ESR1 protein (PMID 12206426)
